# Leucyl-tRNA synthetase (leuS, b0642, UniProt P07813); also called Leucine--tRNA ligase, LeuRS

Organism: Escherichia coli K-12 MG1655
EC: 6.1.1.4
Location: Cytoplasm
General function: Involved in nucleotide binding
Specific function: ATP + L-leucine + tRNA(Leu) = AMP + diphosphate + L-leucyl-tRNA(Leu)

## Pathways
Aminoacyl-tRNA biosynthesis (ec00970); Valine, leucine and isoleucine biosynthesis (ec00290)

## Reactions
Adenosine triphosphate + L-Leucine + tRNA(Leu) <=> Adenosine monophosphate + Pyrophosphate + L-Leucyl-tRNA
L-Leucine + Adenosine triphosphate + Hydrogen ion + tRNA(Leu) => Adenosine monophosphate + Pyrophosphate + L-Leucyl-tRNA(Leu)
Adenosine triphosphate + L-Leucine + tRNA(Leu) => Adenosine monophosphate + L-Leucyl-tRNA(Leu) + Pyrophosphate

## Metabolites
Adenosine monophosphate; Adenosine triphosphate; Hydrogen ion; L-Leucine; Pyrophosphate

## Gene Ontology
Component: cell part; cytoplasm; intracellular part
Function: adenyl nucleotide binding; adenyl ribonucleotide binding; aminoacyl-tRNA ligase activity; ATP binding; binding; catalytic activity; leucine-tRNA ligase activity; ligase activity; ligase activity, forming aminoacyl-tRNA and related compounds; ligase activity, forming carbon-oxygen bonds; nucleoside binding; nucleotide binding; purine nucleoside binding
Process: biosynthetic process; cellular macromolecule biosynthetic process; cellular macromolecule metabolic process; leucyl-tRNA aminoacylation; macromolecule biosynthetic process; macromolecule metabolic process; metabolic process; ncRNA metabolic process; RNA metabolic process; translation; tRNA aminoacylation; tRNA aminoacylation for protein translation; tRNA metabolic process

## References
PMID 9278503, PMID 3320963, PMID 16738553, PMID 8905232